One subsystem of papla-GEM, a genome-scale metabolic model of Papiliotrema laurentii: 53 reactions and 27 genes.

reaction | equation | compartment | EC | gene rule | PMID
2-methylcitrate synthase | H2O + oxaloacetate + propionyl-CoA -> 2-methylcitrate + CoA + H+ | mitochondrion | 2.3.3.1 | PAPLA_04605 | -
2-oxo-4-methyl-3-carboxypentanoate decarboxylation | (2S)-2-isopropyl-3-oxosuccinate + H+ -> 4-methyl-2-oxopentanoate + CO2 | mitochondrion | 2.6.1.42 | PAPLA_03250 | -
leucine transaminase | 2-oxoglutarate + L-leucine <-> 4-methyl-2-oxopentanoate + L-glutamate | mitochondrion | 2.6.1.42 | PAPLA_03250 | -
acteylornithine transaminase | 2-acetamido-5-oxopentanoate + L-glutamate -> 2-oxoglutarate + N(2)-acetyl-L-ornithine | mitochondrion | 2.6.1.11 | PAPLA_05430 | -
isoleucine transaminase | 2-oxoglutarate + L-isoleucine <-> (S)-3-methyl-2-oxopentanoate + L-glutamate | mitochondrion | 2.6.1.42 | PAPLA_03250 | -
aspartate transaminase | L-glutamate + oxaloacetate -> 2-oxoglutarate + L-aspartate | mitochondrion | 2.6.1.1 | PAPLA_05055 or PAPLA_05474 or PAPLA_05606 | -
L-alanine transaminase | 2-oxoglutarate + L-alanine <-> L-glutamate + pyruvate | mitochondrion | 2.6.1.2 | PAPLA_00451 | -
N-acteylglutamate synthase | acetyl-CoA + L-glutamate -> CoA + H+ + N-acetyl-L-glutamate | mitochondrion | 2.3.1.1, 2.3.1.35 | PAPLA_03121 | -
acetylglutamate kinase | ATP + N-acetyl-L-glutamate -> ADP + N-acetyl-L-gamma-glutamyl phosphate | mitochondrion | 1.2.1.38, 2.7.2.8 | PAPLA_05810 | -
N-acetyl-g-glutamyl-phosphate reductase | H+ + N-acetyl-L-gamma-glutamyl phosphate + NADPH -> 2-acetamido-5-oxopentanoate + NADP(+) + phosphate | mitochondrion | 1.2.1.38, 2.7.2.8 | PAPLA_05810 | -
isocitrate dehydrogenase | isocitrate + NADP(+) -> 2-oxoglutarate + CO2 + NADPH | mitochondrion | 1.1.1.42 | PAPLA_03860 | -
L-erythro-4-hydroxyglutamate:2-oxoglutarate aminotransferase | 2-oxoglutarate + erythro-4-hydroxy-L-glutamic acid -> 4-hydroxy-2-oxoglutarate + L-glutamate | mitochondrion | 2.6.1.1 | PAPLA_05055 or PAPLA_05474 or PAPLA_05606 | -
ornithine transacetylase | L-glutamate + N(2)-acetyl-L-ornithine -> N-acetyl-L-glutamate + ornithine | mitochondrion | 2.3.1.1, 2.3.1.35 | PAPLA_03121 | -
valine transaminase, mitochondiral | 2-oxoglutarate + L-valine <-> 3-methyl-2-oxobutanoate + L-glutamate | mitochondrion | 2.6.1.42 | PAPLA_03250 | -
2-isopropylmalate synthase | 3-methyl-2-oxobutanoate + acetyl-CoA + H2O -> 2-isopropylmalate + CoA + H+ | mitochondrion | 2.3.3.13 | PAPLA_01848 | -
homocitrate synthase | 2-oxoglutarate + acetyl-CoA + H2O -> CoA + H+ + homocitrate | mitochondrion | 2.3.3.14 | PAPLA_02473 | -
2-methylcitrate dehydratase | homocitrate <-> but-1-ene-1,2,4-tricarboxylic acid + H2O | mitochondrion | 4.2.1.36 | PAPLA_02182 | -
homoacontinate hydratase | but-1-ene-1,2,4-tricarboxylic acid + H2O <-> homoisocitrate | mitochondrion | 4.2.1.36 | PAPLA_02182 or PAPLA_03150 or PAPLA_05623 | -
homoisocitrate dehydrogenase | homoisocitrate + NAD -> 2-oxoadipic acid + CO2 + H+ + NADH | mitochondrion | 1.1.1.87 | PAPLA_01506 or PAPLA_03179 | -
2-aceto-2-hydroxybutanoate synthase | 2-oxobutanoate + H+ + pyruvate -> (S)-2-acetyl-2-hydroxybutanoate + CO2 | mitochondrion | 2.2.1.6 | PAPLA_03446 | -
ketol-acid reductoisomerase (2-aceto-2-hydroxybutanoate) | (S)-2-acetyl-2-hydroxybutanoate + H+ + NADPH -> (2R,3R)-2,3-dihydroxy-3-methylpentanoate + NADP(+) | mitochondrion | 1.1.1.86 | PAPLA_05800 | -
dihydroxy-acid dehydratase (2,3-dihydroxy-3-methylpentanoate) | (2R,3R)-2,3-dihydroxy-3-methylpentanoate -> (S)-3-methyl-2-oxopentanoate + H2O | mitochondrion | 4.2.1.9 | PAPLA_01836 | -
acetolactate synthase | H+ + 2 pyruvate -> 2-acetyllactic acid + CO2 | mitochondrion | 2.2.1.6 | PAPLA_03446 | -
acetohydroxy acid isomeroreductase | 2-acetyllactic acid + H+ + NADPH -> (R)-2,3-dihydroxy-3-methylbutanoate + NADP(+) | mitochondrion | 1.1.1.86 | PAPLA_05800 | -
dihydroxy-acid dehydratase (2,3-dihydroxy-3-methylbutanoate) | (R)-2,3-dihydroxy-3-methylbutanoate -> 3-methyl-2-oxobutanoate + H2O | mitochondrion | 4.2.1.9 | PAPLA_01836 | -
3-isopropylmalate dehydratase | (2R,3S)-3-isopropylmalate <-> 2-isopropylmaleic acid + H2O | cytoplasm | 4.2.1.33 | PAPLA_04400 | -
2-isopropylmalate hydratase | 2-isopropylmaleic acid + H2O <-> 2-isopropylmalate | cytoplasm | 4.2.1.33 | PAPLA_04400 | -
citrate synthase | acetyl-CoA + H2O + oxaloacetate -> citrate + CoA + H+ | mitochondrion | 2.3.3.1 | PAPLA_04605 | -
citrate to cis-aconitate(3-) | citrate <-> cis-aconitate + H2O | mitochondrion | 4.2.1.3 | PAPLA_03150 or PAPLA_05623 | -
cis-aconitate(3-) to isocitrate | cis-aconitate + H2O <-> isocitrate | mitochondrion | 4.2.1.3 | PAPLA_03150 or PAPLA_05623 | -
isocitrate dehydrogenase (NAD+) | isocitrate + NAD -> 2-oxoglutarate + CO2 + NADH | mitochondrion | 1.1.1.41 | PAPLA_01285 or PAPLA_01506 or PAPLA_03179 | -
citrate to cis-aconitate(3-), cytoplasmic | citrate <-> cis-aconitate + H2O | cytoplasm | 4.2.1.3 | PAPLA_03150 or PAPLA_05623 | -
cis-aconitate(3-) to isocitrate | cis-aconitate + H2O <-> isocitrate | cytoplasm | 4.2.1.3 | PAPLA_03150 or PAPLA_05623 | -
isocitrate dehydrogenase (NADP) | isocitrate + NADP(+) -> 2-oxoglutarate + CO2 + NADPH | cytoplasm | 1.1.1.42 | PAPLA_03860 | -
2-aminoadipate transaminase | 2-oxoadipic acid + L-glutamate <-> 2-oxoglutarate + L-2-aminoadipate | cytoplasm | 2.6.1.39, 2.6.1.57, 2.6.1.7 | PAPLA_04670 | -
aspartate transaminase | 2-oxoglutarate + L-aspartate <-> L-glutamate + oxaloacetate | cytoplasm | 2.6.1.1 | PAPLA_05474 or PAPLA_05606 | -
isoleucine transaminase | 2-oxoglutarate + L-isoleucine <-> (S)-3-methyl-2-oxopentanoate + L-glutamate | cytoplasm | 2.6.1.42 | PAPLA_03250 | -
leucine transaminase | 2-oxoglutarate + L-leucine <-> 4-methyl-2-oxopentanoate + L-glutamate | cytoplasm | 2.6.1.42 | PAPLA_03250 | -
phenylalanine transaminase | 2-oxoglutarate + L-phenylalanine <-> keto-phenylpyruvate + L-glutamate | cytoplasm | 2.6.1.39, 2.6.1.57 | PAPLA_03757 | -
tyrosine transaminase | 3-(4-hydroxyphenyl)pyruvate + L-glutamate <-> 2-oxoglutarate + L-tyrosine | cytoplasm | 2.6.1.39, 2.6.1.57 | PAPLA_03757 | -
L-erythro-4-hydroxyglutamate:2-oxoglutarate aminotransferase | 2-oxoglutarate + erythro-4-hydroxy-L-glutamic acid -> 4-hydroxy-2-oxoglutarate + L-glutamate | cytoplasm | 2.6.1.1 | PAPLA_05474 or PAPLA_05606 | -
valine transaminase | 2-oxoglutarate + L-valine <-> 3-methyl-2-oxobutanoate + L-glutamate | cytoplasm | 2.6.1.42 | PAPLA_03250 | -
2-isopropylmalate synthase | 3-methyl-2-oxobutanoate + acetyl-CoA + H2O -> 2-isopropylmalate + CoA + H+ | cytoplasm | 2.3.3.13 | PAPLA_01848 | -
tryptophan transaminase | 2-oxoglutarate + L-tryptophan -> indole-3-pyruvate + L-glutamate | cytoplasm | 2.6.1.39, 2.6.1.57 | PAPLA_03757 | -
homocitrate synthase | 2-oxoglutarate + acetyl-CoA + H2O -> CoA + H+ + homocitrate | nucleus | 2.3.3.14 | PAPLA_02473 | -
isocitrate dehydrogenase (NADP+), peroxisomal | isocitrate + NADP(+) -> 2-oxoglutarate + CO2 + NADPH | peroxisome | 1.1.1.42 | PAPLA_03860 | -
aspartate transaminase | 2-oxoglutarate + L-aspartate <-> L-glutamate + oxaloacetate | peroxisome | 2.6.1.1 | PAPLA_05474 or PAPLA_05606 | -
tyrosine transaminase | 3-(4-hydroxyphenyl)pyruvate + L-glutamate -> 2-oxoglutarate + L-tyrosine | peroxisome | 2.6.1.1 | PAPLA_05474 or PAPLA_05606 | -
L-erythro-4-hydroxyglutamate:2-oxoglutarate aminotransferase | 2-oxoglutarate + erythro-4-hydroxy-L-glutamic acid -> 4-hydroxy-2-oxoglutarate + L-glutamate | peroxisome | 2.6.1.1 | PAPLA_05474 or PAPLA_05606 | -
3-isopropylmalate dehydrogenase | (2R,3S)-3-isopropylmalate + NAD -> (2S)-2-isopropyl-3-oxosuccinate + H+ + NADH | cytoplasm | 1.1.1.85 | PAPLA_02049 or PAPLA_03179 or PAPLA_03462 | -
2-oxo-4-methyl-3-carboxypentanoate decarboxylation | (2S)-2-isopropyl-3-oxosuccinate + H+ -> 4-methyl-2-oxopentanoate + CO2 | cytoplasm | 2.6.1.42 | PAPLA_03250 | -
aspartate kinase | ATP + L-aspartate -> 4-phospho-L-aspartate + ADP | cytoplasm | 2.7.2.4 | - | -
aspartate-semialdehyde dehydrogenase | 4-phospho-L-aspartate + H+ + NADPH -> L-aspartate 4-semialdehyde + NADP(+) + phosphate | cytoplasm | 1.2.1.11 | PAPLA_04388 | -

Genes: PAPLA_04670, PAPLA_04400, PAPLA_01848, PAPLA_02182, PAPLA_04605, PAPLA_03250, PAPLA_05800, PAPLA_05810, PAPLA_05430, PAPLA_05474, PAPLA_05606, PAPLA_05055, PAPLA_04388, PAPLA_03150, PAPLA_05623, PAPLA_01836, PAPLA_02473, PAPLA_01506, PAPLA_03179, PAPLA_01285, PAPLA_03860, PAPLA_00451, PAPLA_03121, PAPLA_03757, PAPLA_03446, PAPLA_02049, PAPLA_03462

Subsystem: 2-Oxocarboxylic acid metabolism